Regulated entity: ACTA1
Type: protein
Organism: Homo sapiens
Identifier: P68133
Protein name: Actin, alpha skeletal muscle

Curated causal relations that act on it:
1. MYOD1/SWI/SNF complex (complex: MYOD1, PBX1, SWI/SNF complex) increases the expression of ACTA1 by transcriptional regulation (indirect).
  Evidence (PMID 15870273; Homo sapiens, muscle): Swi/snf enzymes are necessary for myod to activate muscle gene transcription / myod increased the expression of 94 genes and decreased that of 70 genes /these 94 genes (represented by 96 array features) were analyzed for their dependence on a functional brg1-based swi/snf complex. In the presence of dominant-negative brg1, 29 genes did not achieve full activation by myod, as determined by statistical criteria (q 0.05) and a twofold or more decrease in expression level (table 1; see also table s1 in the supplemental material)